Dimethylsulfoniopropionate (DMSP) degradation, cleavage pathway, DMSP => acetyl-CoA
KEGG module M00991
Class: Pathway modules > Energy metabolism > Sulfur metabolism

[Reaction steps]
(1) S,S-Dimethyl-beta-propiothetin => Dimethyl sulfide + 3-Hydroxypropanoate. S,S-Dimethyl-beta-propiothetin + H2O <=> Dimethyl sulfide + 3-Hydroxypropanoate (R13452); catalysed by DMSP lyase (dddD, K28073).
(2) 3-Hydroxypropanoate => 3-Oxopropanoate. 3-Hydroxypropanoate <=> 3-Oxopropanoate (R13457); catalysed by 3-hydroxypropionate dehydrogenase (dddA, K28060), 3-hydroxypropionate dehydrogenase (dddB, K28061).
(3) 3-Oxopropanoate => Acetyl-CoA. 3-Oxopropanoate + CoA + NAD+ <=> Acetyl-CoA + CO2 + NADH + H+ (R00705, EC 1.2.1.18, 1.2.1.27); catalysed by malonate-semialdehyde dehydrogenase (acetylating) / methylmalonate-semialdehyde dehydrogenase (mmsA, iolA, K00140). Genes: human ALDH6A1; Arabidopsis ALDH6B2. Alternatively: 3-Oxopropanoate + CoA + NADP+ <=> Acetyl-CoA + CO2 + NADPH + H+ (R00706, EC 1.2.1.18); catalysed by malonate-semialdehyde dehydrogenase (acetylating) / methylmalonate-semialdehyde dehydrogenase (mmsA, iolA, K00140). Genes: human ALDH6A1; Arabidopsis ALDH6B2.

[Required orthologs, block by block]
(1) DMSP lyase (dddD, K28073)
(2) 3-hydroxypropionate dehydrogenase (dddA, K28060) or 3-hydroxypropionate dehydrogenase (dddB, K28061)
(3) malonate-semialdehyde dehydrogenase (acetylating) / methylmalonate-semialdehyde dehydrogenase (mmsA, iolA, K00140)

[Logical definition]
K28073 (K28060,K28061) K00140

[Organisms with the complete set]
31 genomes: Bacteria 31
Including Grimontia kaedaensis, Enterovibrio litoreus, Parasalinivibrio latis, Metapseudomonas lalkuanensis, Pseudomonas mosselii, Pseudomonas sp. TCU-HL1

[Pathways]
Propanoate metabolism (map00640)
Sulfur metabolism (map00920)
Metabolic pathways (map01100)
Microbial metabolism in diverse environments (map01120)
Sulfur cycle (map01320)

[References]
Curson AR et al. Catabolism of dimethylsulphoniopropionate: microorganisms, enzymes and genes. Nat Rev Microbiol 9:849-59 (2011) doi:10.1038/nrmicro2653
Liu J et al. Oceanospirillales containing the DMSP lyase DddD are key utilisers of carbon from DMSP in coastal seawater. Microbiome 10:110 (2022) doi:10.1186/s40168-022-01304-0
